CAMK2B (Homo sapiens): relations recorded in HumanCyc
Pathway Commons derived these pairs by rule from the database's reactions. Any PMIDs belong to those reactions, and may not test the pair.

CAMK2B catalyses a step that follows the step catalysed by OGA [PMID 11788610].